Left side:
- (5Z,8Z,11Z,14Z)-eicosatetraenoyl-CoA [arachidonoyl-CoA(4−)]: CHEBI:57368; formula C41H62N7O17P3S, charge -4; SMILES CCCCC/C=C\C/C=C\C/C=C\C/C=C\CCCC(=O)SCCNC(=O)CCNC(=O)[C@H](O)C(C)(C)COP(=O)([O-])OP(=O)([O-])OC[C@H]1O[C@@H](n2cnc3c(N)ncnc32)[C@H](O)[C@@H]1OP(=O)([O-])[O-]
- malonyl-CoA [malonyl-CoA(5−)]: CHEBI:57384; formula C24H33N7O19P3S, charge -5; SMILES CC(C)(COP(=O)([O-])OP(=O)([O-])OC[C@H]1O[C@@H](n2cnc3c(N)ncnc32)[C@H](O)[C@@H]1OP(=O)([O-])[O-])[C@@H](O)C(=O)NCCC(=O)NCCSC(=O)CC(=O)[O-]
- H(+) [hydron]: CHEBI:15378; formula H, charge 1; SMILES [H+]
Right side:
- (7Z,10Z,13Z,16Z)-3-oxodocosatetraenoyl-CoA [(7Z,10Z,13Z,16Z)-3-oxodocosatetraenoyl-CoA(4−)]: CHEBI:73852; formula C43H64N7O18P3S, charge -4; SMILES CCCCC/C=C\C/C=C\C/C=C\C/C=C\CCCC(=O)CC(=O)SCCNC(=O)CCNC(=O)[C@H](O)C(C)(C)COP(=O)([O-])OP(=O)([O-])OC[C@H]1O[C@@H](n2cnc3c(N)ncnc32)[C@H](O)[C@@H]1OP(=O)([O-])[O-]
- CO2 [carbon dioxide]: CHEBI:16526; formula CO2, charge 0; SMILES O=C=O
- CoA [coenzyme A(4−)]: CHEBI:57287; formula C21H32N7O16P3S, charge -4; SMILES CC(C)(COP(=O)([O-])OP(=O)([O-])OC[C@H]1O[C@@H](n2cnc3c(N)ncnc32)[C@H](O)[C@@H]1OP(=O)([O-])[O-])[C@@H](O)C(=O)NCCC(=O)NCCS
Reaction SMILES (left to right): CCCCC/C=C\C/C=C\C/C=C\C/C=C\CCCC(=O)SCCNC(=O)CCNC(=O)[C@H](O)C(C)(C)COP(=O)([O-])OP(=O)([O-])OC[C@H]1O[C@@H](N2C=NC3=C2N=CN=C3N)[C@H](O)[C@@H]1OP(=O)([O-])[O-].CC(C)(COP(=O)([O-])OP(=O)([O-])OC[C@H]1O[C@@H](N2C=NC3=C2N=CN=C3N)[C@H](O)[C@@H]1OP(=O)([O-])[O-])[C@@H](O)C(=O)NCCC(=O)NCCSC(=O)CC(=O)[O-].[H+]>>CCCCC/C=C\C/C=C\C/C=C\C/C=C\CCCC(=O)CC(=O)SCCNC(=O)CCNC(=O)[C@H](O)C(C)(C)COP(=O)([O-])OP(=O)([O-])OC[C@H]1O[C@@H](N2C=NC3=C2N=CN=C3N)[C@H](O)[C@@H]1OP(=O)([O-])[O-].O=C=O.CC(C)(COP(=O)([O-])OP(=O)([O-])OC[C@H]1O[C@@H](N2C=NC3=C2N=CN=C3N)[C@H](O)[C@@H]1OP(=O)([O-])[O-])[C@@H](O)C(=O)NCCC(=O)NCCS
Status: approved, chemically balanced.

Enzymes curated in Swiss-Prot (17 proteins, 10 organisms):
- Homo sapiens (Human): ELOVL7, Very long chain fatty acid elongase 7 (A1L3X0; physiological direction left-to-right; experimental; PMID:20937905, PMID:21959040); ELOVL2, Very long chain fatty acid elongase 2 (Q9NXB9; physiological direction left-to-right; experimental; PMID:11734209, PMID:12371743, PMID:19575253, PMID:20937905); ELOVL5, Very long chain fatty acid elongase 5 (Q9NYP7; physiological direction left-to-right; experimental; PMID:10970790, PMID:19575253, PMID:20937905)
- Mus musculus (Mouse): Elovl5, Very long chain fatty acid elongase 5 (Q8BHI7; physiological direction left-to-right; by similarity); Elovl7, Very long chain fatty acid elongase 7 (Q9D2Y9; physiological direction left-to-right; by similarity); Elovl2, Very long chain fatty acid elongase 2 (Q9JLJ4; physiological direction left-to-right; experimental; PMID:12371743)
- Rattus norvegicus (Rat): Elovl2, Very long chain fatty acid elongase 2 (D4A612; physiological direction left-to-right; experimental; PMID:22216341); Elovl7, Very long chain fatty acid elongase 7 (D4ADY9; physiological direction left-to-right; by similarity); Elovl5, Very long chain fatty acid elongase 5 (Q920L7; physiological direction left-to-right; experimental; PMID:22216341)
- Trypanosoma brucei brucei (strain 927/4 GUTat10.1): ELO4, Fatty acid elongase 4 (Q57X51; physiological direction left-to-right; experimental; PMID:16923389)
- Bos taurus (Bovine): ELOVL7, Very long chain fatty acid elongase 7 (A0JNC4; physiological direction left-to-right; by similarity); ELOVL5, Very long chain fatty acid elongase 5 (Q2KJD9; physiological direction left-to-right; by similarity)
- Macaca fascicularis (Crab-eating macaque) (Cynomolgus monkey): ELOVL5, Very long chain fatty acid elongase 5 (Q4R516; physiological direction left-to-right; by similarity)
- Pongo abelii (Sumatran orangutan) (Pongo pygmaeus abelii): ELOVL5, Very long chain fatty acid elongase 5 (Q5RFL5; physiological direction left-to-right; by similarity)
- Tachysurus fulvidraco (Yellow catfish) (Pimelodus fulvidraco): ELOVL5, Very long chain fatty acid elongase 5 (A0A0C5PHQ7; physiological direction left-to-right; by similarity)
- Xenopus laevis (African clawed frog): elovl5, Very long chain fatty acid elongase 5 (Q32NI8; physiological direction left-to-right; by similarity)
- Xenopus tropicalis (Western clawed frog) (Silurana tropicalis): elovl5, Very long chain fatty acid elongase 5 (Q5M8U1; physiological direction left-to-right; by similarity)

Literature: PMID:19575253, PMID:22216341, PMID:21959040, PMID:12371743, PMID:20937905, PMID:23597093

These participants make up RHEA:36475: (5Z,8Z,11Z,14Z)-eicosatetraenoyl-CoA + malonyl-CoA + H(+) = (7Z,10Z,13Z,16Z)-3-oxodocosatetraenoyl-CoA + CO2 + CoA
Cross-references: Reactome R-HSA-548800.4
Specific form of: a long-chain fatty acyl-CoA + malonyl-CoA + H(+) = a long-chain 3-oxo-fatty acyl-CoA + CO2 + CoA (RHEA:87635)
